Lipopolysaccharide biosynthesis in Cupriavidus taiwanensis (strain DSM 17343 / BCRC 17206 / CCUG 44338 / CIP 107171 / LMG 19424 / R1) (Ralstonia taiwanensis (strain LMG 19424))

Class: Bacterial outer membrane biogenesis

Member: 2-dehydro-3-deoxyphosphooctonate aldolase, gene kdsA (RALTA_A1166), UniProt B3R497, EC 2.5.1.55
  D-arabinose 5-phosphate + phosphoenolpyruvate + H2O = 3-deoxy-alpha-D-manno-2-octulosonate-8-phosphate + phosphate [RHEA:14053]
  Location: Cytoplasm
  Evidence for the pathway: by sequence model
Member: 3-deoxy-manno-octulosonate cytidylyltransferase, gene kdsB (RALTA_A0560), UniProt B3R0X8, EC 2.7.7.38
  3-deoxy-alpha-D-manno-oct-2-ulosonate + CTP = CMP-3-deoxy-beta-D-manno-octulosonate + diphosphate [RHEA:23448]
  Location: Cytoplasm
  Function: Activates KDO (a required 8-carbon sugar) for incorporation into bacterial lipopolysaccharide in Gram-negative bacteria.
  Evidence for the pathway: by sequence model
